Organism: Homo sapiens
Type: enzyme
EC: 3.1.3.16, 3.1.3.48
Location: Nucleus; Cytoplasm
General function: Involved in phosphatase activity
Specific function: Protein phosphatase involved in the inactivation of MAP kinases. Has a specificity for the MAPK11/MAPK12/MAPK13/MAPK14 subfamily.
Domains: Rhodanese (PF00581), DSPc (PF00782)

Reactions
Protein tyrosine phosphate + Water = protein tyrosine + Phosphate (experimental data)
A phosphoprotein + Water = a protein + Phosphate (experimental data)

Associated metabolites
Phosphate; Calcium; Water

Pathways
MAPK signaling pathway (map04010)

Gene Ontology
Biological process: response to lipopolysaccharide; peptidyl-tyrosine dephosphorylation; JNK cascade; negative regulation of JNK cascade; negative regulation of JUN kinase activity; negative regulation of respiratory burst involved in inflammatory response; regulation of adaptive immune response
Cellular component: nucleus; Golgi apparatus
Function: phosphoric ester hydrolase activity; phosphatase activity; hydrolase activity; phosphoprotein phosphatase activity; protein tyrosine phosphatase activity; catalytic activity; map kinase tyrosine/serine/threonine phosphatase activity; protein tyrosine/serine/threonine phosphatase activity; hydrolase activity, acting on ester bonds
Molecular function: MAP kinase tyrosine/serine/threonine phosphatase activity; protein tyrosine phosphatase activity
Process: phosphorus metabolic process; metabolic process; cellular metabolic process; protein amino acid dephosphorylation; dephosphorylation; phosphate metabolic process

References
PMID 14702039, PMID 15489334, PMID 16710414, PMID 16565220, PMID 10391943, PMID 10597297

Protein: Dual specificity protein phosphatase 10 (gene DUSP10, UniProt Q9Y6W6, HMDBP08903, locus 1q41); also called MAP kinase phosphatase 5, MKP-5, Mitogen-activated protein kinase phosphatase 5